MONOMER-12972 (cpd27474) in ModelSEED biochemistry

Synonyms: an NS4A protein; non structural protein NS4A

MetaCyc MONOMER-12972

Formed in:
- MONOMER-12970 <=> MONOMER-12971 + MONOMER-12972 + MONOMER-12973 + MONOMER-12974 + MONOMER-12975 (rxn18084, EC 3.4.21.113)
- H2O + MONOMER-12970 <=> MONOMER-12971 + MONOMER-12972 + MONOMER-12973 + MONOMER-12974 + MONOMER-12975 (rxn48143, EC 3.4.21.113)